CYP21A2, cytochrome P450, family 21, subfamily A, polypeptide 2 (Homo sapiens)
============================================================

Lipid-related gene in the LIPID MAPS Proteome Database (LMP002365). Gene ID 1589. UniProt P08686.

Synonyms: CA21H; CAH1; CPS1; CYP21; CYP21B; P450c21B
Map Location: 6p21.3
EC Number: 1.14.99.10
Summary: This gene encodes a member of the cytochrome P450 superfamily of enzymes. The cytochrome P450 proteins are monooxygenases which catalyze many reactions involved in drug metabolism and synthesis of cholesterol, steroids and other lipids. This protein localizes to the endoplasmic reticulum and hydroxylates steroids at the 21 position. Its activity is required for the synthesis of steroid hormones including cortisol and aldosterone. Mutations in this gene cause congenital adrenal hyperplasia. A related pseudogene is located near this gene; gene conversion events involving the functional gene and the pseudogene are thought to account for many cases of steroid 21-hydroxylase deficiency. Two transcript variants encoding different isoforms have been found for this gene. [provided by RefSeq, Jul 2008]
Catalytic Activity: A C(21) steroid + (reduced NADPH--hemoprotein reductase) + O(2) = a 21-hydroxy-C(21)-steroid + (oxidized NADPH-- hemoprotein reductase) + H(2)O.
Cofactor: Name=heme; Xref=ChEBI
Disease: Adrenal hyperplasia 3 (AH3) [MIM
Function: Specifically catalyzes the 21-hydroxylation of steroids. Required for the adrenal synthesis of mineralocorticoids and glucocorticoids.
Similarity: Belongs to the cytochrome P450 family.
Subcellular Location: Endoplasmic reticulum membrane; Peripheral membrane protein. Microsome membrane; Peripheral membrane protein.
KEGG pathways: Steroid hormone biosynthesis
GO function: heme binding (IEA); iron ion binding (IEA); steroid 21-monooxygenase activity (IEA); steroid binding (IEA); steroid hydroxylase activity (TAS)
GO process: glucocorticoid biosynthetic process (TAS); mineralocorticoid biosynthetic process (TAS); small molecule metabolic process (TAS); steroid metabolic process (TAS); sterol metabolic process (TAS); xenobiotic metabolic process (TAS)
GO component: endoplasmic reticulum membrane (TAS)
Domains: Cytochrome P450; Cytochrome P450, E-class, group I; Cytochrome P450, conserved site